# Glyceryl tri(2-ethylhexanoate)
KEGG compound C20355

## Properties
  Formula: C27H50O6
  Exact mass: 470.3607
  Mol weight: 470.6823

## Cross-references
  CAS: 7360-38-5
  PubChem: 163312093
